source.raw (SBML model, repository sybila/biodivine-boolean-models)


Species
- TF_space_FOXO3_complex_nucleus: symbol csa1503; levels 0-1; refseq NM_001455; Ensembl ENSG00000118689; UniProt O43524 FOXO3; GeneID 2309; hgnc FOXO3; hgnc 3821
- AMPK_complex_neuron: symbol csa1838; levels 0-1; fixed; GO:0031588
- TF_space_FOXO3_complex_nucleus: symbol csa1501; levels 0-1; refseq NM_001455; Ensembl ENSG00000118689; UniProt O43524 FOXO3; GeneID 2309; hgnc FOXO3; hgnc 3821
- Caspase-8_complex: symbol csa216; levels 0-1; fixed; hgnc 1509; hgnc CASP8; UniProt Q14790 CASP8; GeneID 841; refseq NM_001228; Ensembl ENSG00000064012
- TF_space_AP-1_complex: symbol csa1479; levels 0-1; GeneID 3725; hgnc 6204; UniProt P05412 JUN; hgnc JUN; Ensembl ENSG00000177606; refseq NM_002228
- AMPK_complex_nucleus: symbol csa1500; levels 0-1; fixed; GO:0031588
- TF_space_FOXO3_complex_nucleus: symbol csa1502; levels 0-1; UniProt Q9UBK2 PPARGC1A; GeneID 10891; hgnc 9237; hgnc PPARGC1A; Ensembl ENSG00000109819; refseq NM_013261; refseq NM_001455; Ensembl ENSG00000118689
- TF_space_CHOP:FOXO_complex: symbol csa1476; levels 0-1; hgnc DDIT3; GeneID 1649; UniProt P35638 DDIT3; hgnc 2726; refseq NM_004083; Ensembl ENSG00000175197; UniProt P0DPQ6 DDIT3; refseq NM_001455
- FOXO3_nucleus: symbol sa9303; levels 0-1; refseq NM_001455; Ensembl ENSG00000118689; UniProt O43524 FOXO3; GeneID 2309; hgnc FOXO3; hgnc 3821
- BBC3_rna: symbol sa9549; levels 0-1; UniProt Q9BXH1 BBC3; GeneID 27113; hgnc 17868; Ensembl ENSG00000105327; hgnc BBC3; refseq NM_014417; UniProt Q96PG8 BBC3
- MAP3K5: symbol sa9590; levels 0-1; UniProt Q99683 MAP3K5; GeneID 4217; hgnc 6857; refseq NM_005923; hgnc MAP3K5; Ensembl ENSG00000197442
- BNIP3L_rna: symbol sa9834; levels 0-1; hgnc 1085; hgnc BNIP3L; GeneID 665; refseq NM_004331; UniProt O60238 BNIP3L; Ensembl ENSG00000104765
- 14-3-3_neuron: symbol sa9493; levels 0-1; InterPro IPR000308
- GPX1_rna: symbol sa9506; levels 0-1; GeneID 2876; hgnc 4553; Ensembl ENSG00000233276; UniProt P07203 GPX1; hgnc GPX1; refseq NM_000581
- SIRT3: symbol sa9305; levels 0-1; GeneID 23410; hgnc SIRT3; UniProt Q9NTG7 SIRT3; hgnc 14931; refseq NM_001017524; Ensembl ENSG00000142082
- RICTOR_rna: symbol sa9535; levels 0-1; hgnc RICTOR; GeneID 253260; hgnc 28611; UniProt Q6R327 RICTOR; Ensembl ENSG00000164327; refseq NM_152756
- BNIP3_rna: symbol sa9513; levels 0-1; hgnc BNIP3; GeneID 664; Ensembl ENSG00000176171; refseq NM_004052; UniProt Q12983 BNIP3; hgnc 1084
- generic_space_protein_mitochondrial_space_matrix: symbol sa9314; levels 0-1; CHEBI:36080
- HTRA2: symbol sa9439; levels 0-1; fixed; hgnc HTRA2; refseq NM_013247; hgnc 14348; UniProt O43464 HTRA2; GeneID 27429; Ensembl ENSG00000115317
- CEBPB_rna: symbol sa9330; levels 0-1; Ensembl ENSG00000172216; hgnc CEBPB; GeneID 1051; UniProt P17676 CEBPB; hgnc 1834; refseq NM_005194
- PINK1_rna: symbol sa9504; levels 0-1; GeneID 65018; UniProt Q9BXM7 PINK1; hgnc PINK1; Ensembl ENSG00000158828; refseq NM_032409; hgnc 14581
- FOXO3_acetylated_phosphorylated_phosphorylated: symbol sa9481; levels 0-1; refseq NM_001455; Ensembl ENSG00000118689; UniProt O43524 FOXO3; GeneID 2309; hgnc FOXO3; hgnc 3821
- CLPP: symbol sa9323; levels 0-1; fixed; UniProt Q16740 CLPP; hgnc CLPP; refseq NM_006012; Ensembl ENSG00000125656; GeneID 8192; hgnc 2084
- SOD2_rna: symbol sa9505; levels 0-1; Ensembl ENSG00000112096; hgnc 11180; GeneID 6648; UniProt P04179 SOD2; refseq NM_000636; hgnc SOD2
- mtUPR_phenotype: symbol sa9555; levels 0-1; fixed; GO:0034514
- mt_space_UPR_phenotype: symbol sa10263; levels 0-1; GO:0034514
- MFN2_rna: symbol sa9532; levels 0-1; refseq NM_014874; hgnc MFN2; Ensembl ENSG00000116688; UniProt O95140 MFN2; GeneID 9927; hgnc 16877
- MAPK9_phosphorylated: symbol sa9560; levels 0-1; hgnc MAPK9; Ensembl ENSG00000050748; UniProt P45984 MAPK9; hgnc 6886; GeneID 5601; refseq NM_001135044
- mitochondrial_space_biogenesis_phenotype: symbol sa9485; levels 0-1; GO:0007005
- PINK1: symbol sa9487; levels 0-1; fixed; GeneID 65018; UniProt Q9BXM7 PINK1; hgnc PINK1; Ensembl ENSG00000158828; refseq NM_032409; hgnc 14581
- FOXO3_neuron: symbol sa9527; levels 0-1; refseq NM_001455; Ensembl ENSG00000118689; UniProt O43524 FOXO3; GeneID 2309; hgnc FOXO3; hgnc 3821
- ATG12_rna: symbol sa9514; levels 0-1; UniProt O94817 ATG12; hgnc 588; GeneID 9140; hgnc ATG12; refseq NM_004707; Ensembl ENSG00000145782
- SNCA: symbol sa9520; levels 0-1; fixed; hgnc 11138; Ensembl ENSG00000145335; hgnc SNCA; refseq NM_000345; UniProt P37840 SNCA; GeneID 6622
- BCL2L11_rna: symbol sa9307; levels 0-1; refseq NM_001204106; hgnc 994; hgnc BCL2L11; GeneID 10018; Ensembl ENSG00000153094; UniProt O43521 BCL2L11
- SIRT2: symbol sa9499; levels 0-1; fixed; hgnc 10886; Ensembl ENSG00000068903; UniProt Q8IXJ6 SIRT2; hgnc SIRT2; refseq NM_001193286; GeneID 22933
- apoptosis_phenotype: symbol sa9543; levels 0-1; GO:0006915
- MAPK14_phosphorylated: symbol sa9587; levels 0-1; Ensembl ENSG00000112062; hgnc 6876; UniProt Q16539 MAPK14; hgnc MAPK14; GeneID 1432; refseq NM_001315
- response_space_to_space_oxidative_space_stress_phenotype: symbol sa9501; levels 0-1; GO:0034599
- ROS_simple_molecule_neuron: symbol sa9589; levels 0-1; fixed; CHEBI:26523
- DDIT3: symbol sa11640; levels 0-1; fixed; hgnc DDIT3; GeneID 1649; UniProt P35638 DDIT3; hgnc 2726; refseq NM_004083; Ensembl ENSG00000175197; UniProt P0DPQ6 DDIT3
- LONP1: symbol sa9329; levels 0-1; fixed; UniProt P36776 LONP1; hgnc 9479; hgnc LONP1; GeneID 9361; refseq NM_004793; Ensembl ENSG00000196365
- HSPD1: symbol sa9327; levels 0-1; fixed; refseq NM_002156; GeneID 3329; UniProt P10809 HSPD1; hgnc HSPD1; hgnc 5261; Ensembl ENSG00000144381
- GABARAPL1_rna: symbol sa9511; levels 0-1; UniProt Q9H0R8 GABARAPL1; hgnc 4068; Ensembl ENSG00000139112; refseq NM_031412; refseq NM_001363598; hgnc GABARAPL1; GeneID 23710
- PPARGC1A_rna: symbol sa9537; levels 0-1; UniProt Q9UBK2 PPARGC1A; GeneID 10891; hgnc 9237; hgnc PPARGC1A; Ensembl ENSG00000109819; refseq NM_013261
- MUL1_rna: symbol sa9515; levels 0-1; hgnc MUL1; refseq NM_024544; UniProt Q969V5 MUL1; hgnc 25762; Ensembl ENSG00000090432; GeneID 79594
- MAPK8: symbol sa9488; levels 0-1; fixed; refseq NM_001278547; Ensembl ENSG00000107643; hgnc MAPK8; UniProt P45983 MAPK8; hgnc 6881; GeneID 5599
- MAPK9_nucleus: symbol sa9335; levels 0-1; hgnc MAPK9; Ensembl ENSG00000050748; UniProt P45984 MAPK9; hgnc 6886; GeneID 5601; refseq NM_001135044
- MAP1LC3A_rna: symbol sa9512; levels 0-1; refseq NM_181509; GeneID 84557; hgnc MAP1LC3A; Ensembl ENSG00000101460; hgnc 6838; UniProt Q9H492 MAP1LC3A
- autophagy_phenotype: symbol sa9497; levels 0-1; GO:0006914
- TFAM_rna: symbol sa9508; levels 0-1; refseq NM_003201; hgnc 11741; hgnc TFAM; UniProt Q00059 TFAM; Ensembl ENSG00000108064; GeneID 7019
- AKT1_phosphorylated: symbol sa11457; levels 0-1; fixed; GeneID 207; hgnc 391; hgnc AKT1; refseq NM_005163; UniProt P31749 AKT1; Ensembl ENSG00000142208
- PPARGC1A_phosphorylated: symbol sa9494; levels 0-1; fixed; UniProt Q9UBK2 PPARGC1A; GeneID 10891; hgnc 9237; hgnc PPARGC1A; Ensembl ENSG00000109819; refseq NM_013261
- FIS1_rna: symbol sa9533; levels 0-1; hgnc 21689; hgnc FIS1; refseq NM_016068; GeneID 51024; Ensembl ENSG00000214253; UniProt Q9Y3D6 FIS1
- BECN1_rna: symbol sa9510; levels 0-1; Ensembl ENSG00000126581; hgnc 1034; GeneID 8678; UniProt Q14457 BECN1; hgnc BECN1; refseq NM_003766
- SIRT1: symbol sa9484; levels 0-1; hgnc 14929; GeneID 23411; Ensembl ENSG00000096717; UniProt Q96EB6 SIRT1; refseq NM_012238; hgnc SIRT1
- DNM1L_rna: symbol sa9534; levels 0-1; hgnc 2973; hgnc DNM1L; Ensembl ENSG00000087470; UniProt O00429 DNM1L; refseq NM_012062; GeneID 10059
- SESN3_rna: symbol sa9536; levels 0-1; hgnc 23060; UniProt P58005 SESN3; Ensembl ENSG00000149212; hgnc SESN3; GeneID 143686; refseq NM_144665
- 14-3-3_Lewy_space_body: symbol sa9480; levels 0-1; fixed; InterPro IPR000308
- EIF4EBP1_rna: symbol sa9503; levels 0-1; hgnc 3288; UniProt Q13541 EIF4EBP1; GeneID 1978; hgnc EIF4EBP1; refseq NM_004095; Ensembl ENSG00000187840
- HSPE1: symbol sa9328; levels 0-1; fixed; refseq NM_002157; Ensembl ENSG00000115541; UniProt P61604 HSPE1; hgnc 5269; hgnc HSPE1; GeneID 3336
- FOXO3_mitochondrial_space_matrix: symbol sa9302; levels 0-1; refseq NM_001455; Ensembl ENSG00000118689; UniProt O43524 FOXO3; GeneID 2309; hgnc FOXO3; hgnc 3821
- Fission/Fusion_phenotype: symbol sa9554; levels 0-1; GO:0008053; GO:0000266
- translation_phenotype: symbol sa9495; levels 0-1; GO:0006412
- MAPK9_mitochondrial_space_matrix: symbol sa9336; levels 0-1; hgnc MAPK9; Ensembl ENSG00000050748; UniProt P45984 MAPK9; hgnc 6886; GeneID 5601; refseq NM_001135044
- FASLG_rna: symbol sa9552; levels 0-1; hgnc FASLG; GeneID 356; refseq NM_000639; Ensembl ENSG00000117560; UniProt P48023 FASLG; hgnc 11936
- ROS_simple_molecule_mitochondrial_space_matrix: symbol sa9833; levels 0-1; fixed; CHEBI:26523
- DDIT3_rna: symbol sa9331; levels 0-1; hgnc DDIT3; GeneID 1649; UniProt P35638 DDIT3; hgnc 2726; refseq NM_004083; Ensembl ENSG00000175197; UniProt P0DPQ6 DDIT3
- JUN: symbol sa9334; levels 0-1; fixed; GeneID 3725; hgnc 6204; UniProt P05412 JUN; hgnc JUN; Ensembl ENSG00000177606; refseq NM_002228
- FOXO3_acetylated_phosphorylated_phosphorylated_phosphorylated: symbol sa9490; levels 0-1; refseq NM_001455; Ensembl ENSG00000118689; UniProt O43524 FOXO3; GeneID 2309; hgnc FOXO3; hgnc 3821
- generic_space_protein_mitochondrial_space_matrix: symbol sa9315; levels 0-1; CHEBI:36080
- TXNIP_rna: symbol sa9551; levels 0-1; hgnc 16952; GeneID 10628; Ensembl ENSG00000265972; UniProt Q9H3M7 TXNIP; refseq NM_006472; hgnc TXNIP
- CAT_rna: symbol sa9507; levels 0-1; refseq NM_001752; GeneID 847; Ensembl ENSG00000121691; hgnc CAT; hgnc 1516; UniProt P04040 CAT

Logical rules
- TF_space_FOXO3_complex_nucleus (csa1503): level 1 if (csa1500 = 1 or sa9560 = 1) and csa1501 = 1; otherwise 0
   inputs: TF_space_FOXO3_complex_nucleus (csa1501) (activates), AMPK_complex_nucleus (activates), MAPK9_phosphorylated (activates)
   PMID 23056511, PMID 22539004, PMID 18391970, PMID 18287535
- TF_space_FOXO3_complex_nucleus (csa1501): level 1 if (sa9499 = 1 or sa9484 = 1) and sa9490 = 1 or sa9527 = 1; otherwise 0
   inputs: FOXO3_acetylated_phosphorylated_phosphorylated_phosphorylated (activates), SIRT2 (activates), SIRT1 (activates), FOXO3_neuron (activates)
   PMID 22378780, PMID 22610403, PMID 24864265, PMID 17521387, PMID 25157229, PMID 18287535
- TF_space_AP-1_complex: level 1 if sa9334 = 1 and sa9335 = 1; otherwise 0
   inputs: JUN (activates), MAPK9_nucleus (activates)
   PMID 22539924, PMID 24353213, PMID 22445420
- TF_space_FOXO3_complex_nucleus (csa1502): level 1 if csa1501 = 1 and sa9494 = 1; otherwise 0
   inputs: TF_space_FOXO3_complex_nucleus (csa1501) (activates), PPARGC1A_phosphorylated (activates)
   PMID 22610403, PMID 23461683, PMID 18391970, PMID 19324885
- TF_space_CHOP:FOXO_complex: level 1 if sa9303 = 1 and sa11640 = 1; otherwise 0
   inputs: FOXO3_nucleus (activates), DDIT3 (activates)
   PMID 22761832
- FOXO3_nucleus: level 1 if sa9302 = 1 or sa9305 = 1; otherwise 0
   inputs: FOXO3_mitochondrial_space_matrix (activates), SIRT3 (activates)
   PMID 23665396, PMID 18781224, PMID 24324009, PMID 23665396, PMID 20661474, PMID 24324009
- BBC3_rna: level 1 if csa1503 = 1 or csa1476 = 1; otherwise 0
   inputs: TF_space_FOXO3_complex_nucleus (csa1503) (activates), TF_space_CHOP:FOXO_complex (activates)
   PMID 23056511, PMID 17521387, PMID 25157229, PMID 20842175, PMID 22761832
- MAP3K5: level 1 if sa9589 = 1; otherwise 0
   inputs: ROS_simple_molecule_neuron (activates)
   PMID 18287535
- BNIP3L_rna: level 1 if csa1502 = 1; otherwise 0
   inputs: TF_space_FOXO3_complex_nucleus (csa1502) (activates)
   PMID 27621362, PMID 23665396
- 14-3-3_neuron: level 1 if sa9493 = 1 and sa9488 = 1; otherwise 0
   inputs: 14-3-3_neuron (activates), MAPK8 (activates)
   PMID 23283301, PMID 16009721, PMID 21708191, PMID 26968346
- GPX1_rna: level 1 if csa1502 = 1; otherwise 0
   inputs: TF_space_FOXO3_complex_nucleus (csa1502) (activates)
   PMID 19324885
- SIRT3: level 1 if (sa9315 = 1 or sa9833 = 1) and sa9305 = 1; otherwise 0
   inputs: SIRT3 (activates), generic_space_protein_mitochondrial_space_matrix (sa9315) (activates), ROS_simple_molecule_mitochondrial_space_matrix (activates)
   PMID 24324009
- RICTOR_rna: level 1 if csa1501 = 1; otherwise 0
   inputs: TF_space_FOXO3_complex_nucleus (csa1501) (activates)
   PMID 23802099, PMID 20412774
- BNIP3_rna: level 1 if csa1502 = 1; otherwise 0
   inputs: TF_space_FOXO3_complex_nucleus (csa1502) (activates)
   PMID 27621362, PMID 23140636, PMID 23665154
- generic_space_protein_mitochondrial_space_matrix (sa9314): level 1 if (sa9328 = 1 or sa9327 = 1) and sa9315 = 1; otherwise 0
   inputs: generic_space_protein_mitochondrial_space_matrix (sa9315) (activates), HSPE1 (activates), HSPD1 (activates)
   PMID 22539924
- CEBPB_rna: level 1 if csa1479 = 1; otherwise 0
   inputs: TF_space_AP-1_complex (activates)
   PMID 22539924, PMID 24353213, PMID 22445420
- PINK1_rna: level 1 if csa1502 = 1; otherwise 0
   inputs: TF_space_FOXO3_complex_nucleus (csa1502) (activates)
   PMID 23665154, PMID 19276113
- FOXO3_acetylated_phosphorylated_phosphorylated: level 1 if sa9490 = 1 and sa9493 = 1; otherwise 0
   inputs: FOXO3_acetylated_phosphorylated_phosphorylated_phosphorylated (activates), 14-3-3_neuron (activates)
   PMID 10102273, PMID 19627592, PMID 21708191, PMID 26968346
- SOD2_rna: level 1 if csa1502 = 1; otherwise 0
   inputs: TF_space_FOXO3_complex_nucleus (csa1502) (activates)
   PMID 22378780, PMID 22610403, PMID 19324885
- mt_space_UPR_phenotype: level 1 if (sa9323 = 1 or sa9329 = 1) and sa9315 = 1; otherwise 0
   inputs: generic_space_protein_mitochondrial_space_matrix (sa9315) (activates), CLPP (activates), LONP1 (activates)
   PMID 22539924, PMID 21628427
- MFN2_rna: level 1 if csa1502 = 1; otherwise 0
   inputs: TF_space_FOXO3_complex_nucleus (csa1502) (activates)
   PMID 23665396
- MAPK9_phosphorylated: level 1 if sa9590 = 1 or sa9555 = 1; otherwise 0
   inputs: MAP3K5 (activates), mtUPR_phenotype (activates)
   PMID 18287535
- mitochondrial_space_biogenesis_phenotype: level 1 if sa9508 = 1 or sa9537 = 1; otherwise 0
   inputs: TFAM_rna (activates), PPARGC1A_rna (activates)
   PMID 23665396, PMID 19324885
- FOXO3_neuron: level 1 if csa1838 = 1; otherwise 0
   inputs: AMPK_complex_neuron (activates)
   PMID 17711846
- ATG12_rna: level 1 if csa1502 = 1; otherwise 0
   inputs: TF_space_FOXO3_complex_nucleus (csa1502) (activates)
   PMID 23140636, PMID 23665154
- BCL2L11_rna: level 1 if csa1476 = 1 or csa1503 = 1; otherwise 0
   inputs: TF_space_CHOP:FOXO_complex (activates), TF_space_FOXO3_complex_nucleus (csa1503) (activates)
   PMID 22761832, PMID 12913110, PMID 18287535, PMID 17521387, PMID 25157229, PMID 20842175
- apoptosis_phenotype: level 1 if sa9552 = 1 or sa9549 = 1 or sa9551 = 1 or sa9307 = 1 or sa9307 = 1 or sa9549 = 1; otherwise 0
   inputs: FASLG_rna (activates), BBC3_rna (activates), TXNIP_rna (activates), BCL2L11_rna (activates)
   PMID 19690465, PMID 20842175, PMID 23056511, PMID 17521387, PMID 25157229, PMID 20842175
- MAPK14_phosphorylated: level 1 if sa9590 = 1; otherwise 0
   inputs: MAP3K5 (activates)
   PMID 18287535
- response_space_to_space_oxidative_space_stress_phenotype: level 1 if sa9505 = 1 or sa9507 = 1 or sa9506 = 1; otherwise 0
   inputs: SOD2_rna (activates), CAT_rna (activates), GPX1_rna (activates)
   PMID 22378780, PMID 22610403, PMID 19324885, PMID 19324885, PMID 19324885
- GABARAPL1_rna: level 1 if csa1502 = 1; otherwise 0
   inputs: TF_space_FOXO3_complex_nucleus (csa1502) (activates)
   PMID 27621362, PMID 23665154
- PPARGC1A_rna: level 1 if csa1501 = 1 or sa9520 = 0 or csa1502 = 1; otherwise 0
   inputs: TF_space_FOXO3_complex_nucleus (csa1501) (activates), SNCA (inhibits), TF_space_FOXO3_complex_nucleus (csa1502) (activates)
   PMID 19324885, PMID 22705949, PMID 23665396, PMID 19324885
- MUL1_rna: level 1 if csa1502 = 1; otherwise 0
   inputs: TF_space_FOXO3_complex_nucleus (csa1502) (activates)
   PMID 23140636, PMID 23665154
- MAPK9_nucleus: level 1 if sa9336 = 1; otherwise 0
   inputs: MAPK9_mitochondrial_space_matrix (activates)
   PMID 22539924, PMID 24353213, PMID 22445420
- MAP1LC3A_rna: level 1 if csa1502 = 1; otherwise 0
   inputs: TF_space_FOXO3_complex_nucleus (csa1502) (activates)
   PMID 23140636, PMID 23665154
- autophagy_phenotype: level 1 if sa9512 = 1 or sa9513 = 1 or sa9834 = 1 or sa9514 = 1 or sa9510 = 1 or sa9515 = 1 or sa9511 = 1; otherwise 0
   inputs: MAP1LC3A_rna (activates), BNIP3_rna (activates), BNIP3L_rna (activates), ATG12_rna (activates), BECN1_rna (activates), MUL1_rna (activates), GABARAPL1_rna (activates)
   PMID 23140636, PMID 23665154, PMID 23140636, PMID 23665154, PMID 23665396, PMID 23140636
- TFAM_rna: level 1 if csa1502 = 1; otherwise 0
   inputs: TF_space_FOXO3_complex_nucleus (csa1502) (activates)
   PMID 23665396
- FIS1_rna: level 1 if csa1502 = 1; otherwise 0
   inputs: TF_space_FOXO3_complex_nucleus (csa1502) (activates)
   PMID 23665396
- BECN1_rna: level 1 if csa1502 = 1; otherwise 0
   inputs: TF_space_FOXO3_complex_nucleus (csa1502) (activates)
   PMID 23140636, PMID 23665154
- SIRT1: level 1 if sa9487 = 1; otherwise 0
   inputs: PINK1 (activates)
   PMID 22610403
- DNM1L_rna: level 1 if csa1502 = 1; otherwise 0
   inputs: TF_space_FOXO3_complex_nucleus (csa1502) (activates)
   PMID 23665396
- SESN3_rna: level 1 if csa1501 = 1; otherwise 0
   inputs: TF_space_FOXO3_complex_nucleus (csa1501) (activates)
   PMID 23802099, PMID 20412774
- EIF4EBP1_rna: level 1 if csa1502 = 1; otherwise 0
   inputs: TF_space_FOXO3_complex_nucleus (csa1502) (activates)
   PMID 22378780, PMID 22610403
- FOXO3_mitochondrial_space_matrix: level 1 if sa9305 = 1; otherwise 0
   inputs: SIRT3 (activates)
   PMID 23665396, PMID 18781224, PMID 24324009
- Fission/Fusion_phenotype: level 1 if sa9532 = 1 or sa9533 = 1 or sa9534 = 1; otherwise 0
   inputs: MFN2_rna (activates), FIS1_rna (activates), DNM1L_rna (activates)
   PMID 23665396, PMID 23665396, PMID 23665396
- translation_phenotype: level 1 if sa9503 = 0; otherwise 0
   inputs: EIF4EBP1_rna (inhibits)
   PMID 22378780, PMID 22610403
- MAPK9_mitochondrial_space_matrix: level 1 if sa10263 = 1; otherwise 0
   inputs: mt_space_UPR_phenotype (activates)
   PMID 22539924, PMID 22976834, PMID 17848986, PMID 19023330
- FASLG_rna: level 1 if csa1503 = 1; otherwise 0
   inputs: TF_space_FOXO3_complex_nucleus (csa1503) (activates)
   PMID 19690465, PMID 20842175
- DDIT3_rna: level 1 if csa1479 = 1; otherwise 0
   inputs: TF_space_AP-1_complex (activates)
   PMID 22539924, PMID 17848986, PMID 24353213, PMID 22445420
- FOXO3_acetylated_phosphorylated_phosphorylated_phosphorylated: level 1 if csa1501 = 1 and sa11457 = 1; otherwise 0
   inputs: TF_space_FOXO3_complex_nucleus (csa1501) (activates), AKT1_phosphorylated (activates)
   PMID 23151077, PMID 22539004, PMID 10102273, PMID 23802099, PMID 19118169, PMID 20548331
- generic_space_protein_mitochondrial_space_matrix (sa9315): level 1 if sa9439 = 0; otherwise 0
   inputs: HTRA2 (inhibits)
   PMID 22976834, PMID 19023330
- TXNIP_rna: level 1 if csa1503 = 1; otherwise 0
   inputs: TF_space_FOXO3_complex_nucleus (csa1503) (activates)
   PMID 19690465, PMID 20842175
- CAT_rna: level 1 if csa1502 = 1; otherwise 0
   inputs: TF_space_FOXO3_complex_nucleus (csa1502) (activates)
   PMID 19324885